MNXR154836: Efflux of atorvastatin lactone by P-gp from the enterocytes into lumen

Reaction: H(+) [side 1] + ADP [side 1] + atorvastatin lactone [side 2] + phosphate [side 1] = ATP [side 1] + atorvastatin lactone [side 1] + H2O [side 1]
Mass and charge balanced. Transport between compartments.
Compounds:
- H(+) (MNXM1; mnx:PROTON), H, charge 1, SMILES [H+]
- ADP (MNXM40333; chebi:456216), C10H12N5O10P2, charge -3, SMILES NC1=NC=NC2=C1N=CN2[C@@H]1O[C@H](COP(=O)([O-])OP(=O)([O-])[O-])[C@@H](O)[C@H]1O
- atorvastatin lactone (MNXM744660; chebi:233896), C33H33FN2O4, charge 0, SMILES CC(C)C1=C(C(=O)NC2=CC=CC=C2)C(C2=CC=CC=C2)=C(C2=CC=C(F)C=C2)N1CC[C@@H]1C[C@@H](O)CC(=O)O1
- phosphate (MNXM9; chebi:43474), HO4P, charge -2, SMILES [H]OP(=O)([O-])[O-]
- ATP (MNXM3; chebi:30616), C10H12N5O13P3, charge -4, SMILES NC1=NC=NC2=C1N=CN2[C@@H]1O[C@H](COP(=O)([O-])OP(=O)([O-])OP(=O)([O-])[O-])[C@@H](O)[C@H]1O
- H2O (WATER; mnx:WATER), H2O, charge 0, SMILES [H]O[H]

The same reaction in each source database:
- BiGG ATVLACtu (Efflux of atorvastatin lactone by P-gp from the enterocytes into lumen): ADP C10H12N5O10P2 [cytosol] + H+ [cytosol] + Phosphate [cytosol] + Atorvastatin-lactone [extracellular] = ATP C10H12N5O13P3 [cytosol] + H2O H2O [cytosol] + Atorvastatin-lactone [cytosol]
- VMH ATVLACtu: Water [cytosol] + ATP [cytosol] + atorvastatin-lactone [cytosol] => h [cytosol] + ADP [cytosol] + hydrogenphosphate [cytosol] + atorvastatin-lactone [extracellular]
